MNXR160790: Phosphatidylinositol 4-kinase (16:1(9Z)/16:1(9Z))

Reaction: Phosphatidylinositol(16:1(9Z)/16:1(9Z)) (MNXM1093612) + ATP (MNXM3) = 1-Phosphatidyl-1D-myo-inositol 4-phosphate(16:1(9Z)/16:1(9Z)) (MNXM1093668) + ADP (MNXM40333)
Not balanced or not checked.
Compounds:
- Phosphatidylinositol(16:1(9Z)/16:1(9Z)) (MNXM1093612; biggM:pail161)
- ATP (MNXM3; chebi:30616), C10H12N5O13P3, charge -4, SMILES NC1=NC=NC2=C1N=CN2[C@@H]1O[C@H](COP(=O)([O-])OP(=O)([O-])OP(=O)([O-])[O-])[C@@H](O)[C@H]1O
- 1-Phosphatidyl-1D-myo-inositol 4-phosphate(16:1(9Z)/16:1(9Z)) (MNXM1093668; biggM:pail4p161)
- ADP (MNXM40333; chebi:456216), C10H12N5O10P2, charge -3, SMILES NC1=NC=NC2=C1N=CN2[C@@H]1O[C@H](COP(=O)([O-])OP(=O)([O-])[O-])[C@@H](O)[C@H]1O

The same reaction in each source database:
- BiGG PIP4K_HDE_HDE_c (Phosphatidylinositol 4-kinase (16:1(9Z)/16:1(9Z))): ADP C10H12N5O10P2 + H+ + 1-Phosphatidyl-1D-myo-inositol 4-phosphate(16:1(9Z)/16:1(9Z)) = ATP C10H12N5O13P3 + Phosphatidylinositol(16:1(9Z)/16:1(9Z))
